UMP biosynthesis via salvage pathway in Bacillus caldolyticus

Class: Pyrimidine metabolism

Sub-pathway: UMP from uracil
Step 1 of 1: Uracil phosphoribosyltransferase, gene upp, UniProt P70881, EC 2.4.2.9
  UMP + diphosphate = 5-phospho-alpha-D-ribose 1-diphosphate + uracil [RHEA:13017] PMID:12037295
  Cofactors: Mg(2+)
  Regulation: Allosterically activated by GTP.
  Evidence for the pathway: by sequence model
